# Alcoholic Liver Diseases
Organism: Homo sapiens
Source: DisGeNet, disease

Members (4):
PNPLA3, PPARD, RBP4, SPP1